Reaction: NADP+ + 10-Deoxysarpagine <-> H+ + NADPH + Vellosimine (SABIO-RK)
Pathways: Biosynthesis of secondary metabolites; Indole alkaloid biosynthesis
KEGG Reaction: R05827